Pathway figure: Optogenetic interrogation of cell signalling: human neuropsin (hOPN5) represents a potent tool for controlling the Gq pathway with light
Paper: Optogenetic interrogation of cell signalling: human neuropsin (hOPN5) represents a potent tool for controlling the Gq pathway with light. Siri Leemann, et al. Pflugers Arch. 2022;474(12):1217-1219. PMC9663387, F1
Possible Homo sapiens genes, matched automatically to the figure's text: SAMD9L, GAL, TRPC6
Possible Mus musculus genes, matched automatically to the figure's text: Gal, ac, Mv, Trpc6

Caption: hOPN5-mediated activation of Gq signalling pathways as suggested by Wagdi and colleagues []. Human OPN5, a seven-transmembrane opto-GPCR, is activated by near-ultraviolet light (406 nm) and deactivated by green light (511 nm). Upon activation, hOPN5 exclusively triggers the Gq downstream signalling pathway. The Gαq subunit of the heterotrimeric G protein acts via phospholipase C (PLC) catalysing the conversion of phosphatidylinositol 4,5-bisphosphate (PIP2) into diacylglycerol (DAG) and inositol 1,4,5-trisphosphate (IP3). In turn, DAG activates protein kinase C (PKC) and canonical transient receptor potential (TRPC) channels. IP3 triggers the release of Ca2+ from intracellular stores, thereby inducing positive chronotropic (increase in rate) and inotropic (increase in contractility) responses in muscle cells. Based on a G protein coupled inwardly-rectifying potassium channel (GIRK) assay combined with pharmacological inhibition of either Gq or Gi proteins using FR900359 or pertussis toxin (PTX), respectively, the authors excluded the activation of Gi signalling pathways, which would decrease the intracellular cAMP levels by inhibiting adenylyl cyclase (AC) and would increase GIRK currents. In contrary, GIRK currents were reduced due to PLC-dependent PIP2 depletion
